Caption: Synthesis of 2,4,4,6-Tetrasubstituted Tetrahydropyrans by Silyl-Prins Cyclization of Vinylsilyl Alcohols
Paper: Changing the Reaction Pathway of Silyl-Prins Cyclization by Switching the Lewis Acid: Application to the Synthesis of an Antinociceptive Compound. Carlos Díez-Poza, et al. J Org Chem. 2023 Jun 2;88(11):6776-6783. PMC10242753, S2
Pathway figure: Synthesis of 2,4,4,6-Tetrasubstituted Tetrahydropyrans by Silyl-Prins Cyclization of Vinylsilyl Alcohols
